Type: complex
Organism: Homo sapiens

Targets:
- [this complex] up-regulates mRNA_nuclear_export (phenotype) (indirect). PMID 22928037

Regulator: TREX complex
Identifier: SIGNOR-C444
Members: THOC5, DDX39B, THOC7, ALYREF, THOC6, THOC2, THOC1, THOC3